A compound

Reactions:
  this compound + H2O <=> Ubiquitin + Thiol (R02418, EC 3.4.19.12)

Name of this compound: Ubiquitin C-terminal thiolester
KEGG compound C04090

Comment:
  Generic compound in reaction hierarchy

Cross-references:
  PubChem: 6782
